6-phosphofructokinase, muscle type (gene PFKM, UniProt Q0IIG5, BMDBP00523)

Organism: Bos taurus
Type: enzyme
EC: 2.7.1.11
General function: Carbohydrate transport and metabolism
Specific function: ATP + D-fructose 6-phosphate = ADP + D- fructose 1,6-bisphosphate

Pathways:
Carbohydrate degradation; D-glyceraldehyde 3-phosphate and glycerone phosphate from D-glucose: step 3/4; Glycolysis (SMP0087222)

Associated metabolites:
Fructose 6-phosphate; Magnesium; Fructose 1,6-bisphosphate; ADP